Ceftriaxone
Rattus norvegicus, Comparative Toxicogenomics Database, MeSH D002443

Ceftriaxone results in increased expression of mRNA:
- Actb, Ece1, Epo, Ide, Mme (PMID 29745864)

Ceftriaxone results in decreased expression of mRNA:
- Ace2, Bace1 (PMID 29745864)

Ceftriaxone results in increased expression of protein:
- Slc1a2 (PMID 19625514)

Interactions in context:
- Ceftriaxone inhibits the reaction [1-Methyl-4-phenyl-1,2,3,6-tetrahydropyridine results in decreased activity of CAT protein] (PMID 25053526)
- ropinirole promotes the reaction [Ceftriaxone inhibits the reaction [1-Methyl-4-phenyl-1,2,3,6-tetrahydropyridine results in decreased activity of CAT protein]] (PMID 25053526)
- Ceftriaxone inhibits the reaction [1-Methyl-4-phenyl-1,2,3,6-tetrahydropyridine results in increased expression of IL1B protein] (PMID 25053526)
- ropinirole promotes the reaction [Ceftriaxone inhibits the reaction [1-Methyl-4-phenyl-1,2,3,6-tetrahydropyridine results in increased expression of IL1B protein]] (PMID 25053526)
- Ceftriaxone inhibits the reaction [Cocaine results in decreased expression of SLC1A2 protein] (PMID 19717140)
- Ceftriaxone inhibits the reaction [JZL195 results in decreased expression of and affects the folding of SLC1A2 protein] (PMID 29432698)
- Ceftriaxone inhibits the reaction [[Oxygen deficiency co-treated with Blood Glucose deficiency] results in decreased expression of SLC1A2 protein] (PMID 29045497)
- Ceftriaxone promotes the reaction [Kainic Acid results in increased expression of SLC1A2 protein] (PMID 28257918)
- Ceftriaxone inhibits the reaction [Cocaine results in decreased expression of SLC7A11 protein] (PMID 19717140)
- Ceftriaxone inhibits the reaction [1-Methyl-4-phenyl-1,2,3,6-tetrahydropyridine results in increased expression of TNF protein] (PMID 25053526)
- ropinirole promotes the reaction [Ceftriaxone inhibits the reaction [1-Methyl-4-phenyl-1,2,3,6-tetrahydropyridine results in increased expression of TNF protein]] (PMID 25053526)

Effects on cell and tissue processes:
- Ceftriaxone inhibits the reaction [Kainic Acid results in increased cell death], in Spinal Cord, Motor Neurons (PMID 28257918)
- Ceftriaxone inhibits the reaction [[Oxygen deficiency co-treated with Blood Glucose deficiency] results in decreased cellular glutamate homeostasis], in Hippocampus (PMID 29045497)
- Ceftriaxone inhibits the reaction [[Oxygen deficiency co-treated with Blood Glucose deficiency] results in decreased cellular glutamate homeostasis], in Frontal Lobe (PMID 29045497)
- Ceftriaxone inhibits the reaction [1-Methyl-4-phenyl-1,2,3,6-tetrahydropyridine results in increased detection of oxidative stress], in Brain (PMID 25053526)
- ropinirole promotes the reaction [Ceftriaxone inhibits the reaction [1-Methyl-4-phenyl-1,2,3,6-tetrahydropyridine results in increased detection of oxidative stress]], in Brain (PMID 25053526)
- Ceftriaxone affects the reaction [JZL195 affects excitatory postsynaptic potential], in Hippocampus (PMID 29432698)
- Ceftriaxone inhibits the reaction [1-Methyl-4-phenyl-1,2,3,6-tetrahydropyridine results in decreased glutathione biosynthetic process], in Brain (PMID 25053526)
- ropinirole promotes the reaction [Ceftriaxone inhibits the reaction [1-Methyl-4-phenyl-1,2,3,6-tetrahydropyridine results in decreased glutathione biosynthetic process]], in Brain (PMID 25053526)
- Ceftriaxone inhibits the reaction [[Oxygen deficiency co-treated with Blood Glucose deficiency] results in increased positive regulation of glutamate secretion], in Hippocampus (PMID 29045497)
- Ceftriaxone inhibits the reaction [[Oxygen deficiency co-treated with Blood Glucose deficiency] results in increased positive regulation of glutamate secretion], in Frontal Lobe (PMID 29045497)
- Ceftriaxone inhibits the reaction [N-Methyl-3,4-methylenedioxyamphetamine results in increased positive regulation of glutamate secretion, neurotransmission], in Hippocampus, Extracellular Space (PMID 27773601)
- Ceftriaxone inhibits the reaction [N-Methyl-3,4-methylenedioxyamphetamine results in increased positive regulation of neuron death], in Dentate Gyrus, GABAergic Neurons (PMID 27773601)
- Ceftriaxone inhibits the reaction [N-Methyl-3,4-methylenedioxyamphetamine results in increased positive regulation of neuron death], in CA1 Region, Hippocampal, GABAergic Neurons (PMID 27773601)
- Ceftriaxone inhibits the reaction [N-Methyl-3,4-methylenedioxyamphetamine results in increased positive regulation of neuron death], in CA3 Region, Hippocampal, GABAergic Neurons (PMID 27773601)
- Ceftriaxone inhibits the reaction [N-Methyl-3,4-methylenedioxyamphetamine results in increased positive regulation of response to drug], in Brain (PMID 27773601)
- Ceftriaxone inhibits the reaction [[N-Methyl-3,4-methylenedioxyamphetamine results in increased positive regulation of response to drug] which results in increased susceptibility to Kainic Acid], in Brain (PMID 27773601)
